Pathway: fatty acid biosynthesis
Organism: Polynucleobacter necessarius subsp. necessarius (strain STIR1)

Class: Lipid metabolism

Member: Acyl carrier protein, gene acpP (Pnec_0408), UniProt B1XTK9
  Location: Cytoplasm
  Function: Carrier of the growing fatty acid chain in fatty acid biosynthesis.
  Evidence for the pathway: by sequence model
Member: Beta-ketoacyl-[acyl-carrier-protein] synthase III, gene fabH (Pnec_0405), UniProt B1XTK6, EC 2.3.1.180
  malonyl-[ACP] + acetyl-CoA + H(+) = 3-oxobutanoyl-[ACP] + CO2 + CoA [RHEA:12080]
  Location: Cytoplasm
  Function: Catalyzes the condensation reaction of fatty acid synthesis by the addition to an acyl acceptor of two carbons from malonyl-ACP. Catalyzes the first condensation reaction which initiates fatty acid synthesis and may therefore play a role in governing the total rate of fatty acid production. Possesses both acetoacetyl-ACP synthase and acetyl transacylase activities. Its substrate specificity determines the biosynthesis of branched-chain and/or straight-chain of fatty acids.
  Evidence for the pathway: by sequence model
